BTN3A1
Organism: Homo sapiens

Complexes listed under this subunit:
1. BTN3A1 x2 [PDB; PDB:5hm7, PDB:6xlq, PDB:4f9l, PDB:4f9p, PDB:6j06]